A biochemical reaction

Equation:
L-Arogenate + NADP+ <=> L-Tyrosine + CO2 + NADPH + H+

Compounds:
NADPH (C00005, C21H30N7O17P3)
NADP+ (C00006, C21H29N7O17P3)
CO2 (C00011, CO2)
H+ (C00080, H)
L-Tyrosine (C00082, C9H11NO3)
L-Arogenate (C00826, C10H13NO5)

Substrate-product pairs:
NADPH / NADP+ (RC00001)
L-Tyrosine / L-Arogenate (RC00125)

Pathways:
Phenylalanine, tyrosine and tryptophan biosynthesis (map00400)
Metabolic pathways (map01100)
Biosynthesis of secondary metabolites (map01110)
Biosynthesis of amino acids (map01230)

Modules:
Tyrosine biosynthesis, chorismate => arogenate => tyrosine (M00040)

Name of this reaction: L-arogenate:NADP+ oxidoreductase
KEGG reaction R00733

Enzymes:
arogenate dehydrogenase (NADP+) (EC 1.3.1.78)
arogenate dehydrogenase [NAD(P)+] (EC 1.3.1.79)

Orthologs:
arogenate dehydrogenase (NADP+) (tyrAa, K15226)
arogenate dehydrogenase (NADP+), plant (TYRAAT, K15227): Arabidopsis AT1G15710, AT5G34930

Comment:
NAD+ (ec 1.3.1.79, see R00732)

Cross-references:
RHEA: 15420
